Reaction: diphosphate + 2-hydroxy-7-methoxy-5-methyl-1-naphthoyl-CoA + AMP = 2-hydroxy-7-methoxy-5-methyl-1-naphthoate + ATP + CoA
Mass and charge balanced.
Compounds:
- diphosphate (MNXM11; chebi:33019), HO7P2, charge -3, SMILES [H]OP(=O)([O-])OP(=O)([O-])[O-]
- 2-hydroxy-7-methoxy-5-methyl-1-naphthoyl-CoA (MNXM146343; chebi:78376), C34H42N7O19P3S, charge -4, SMILES COC1=CC2=C(C(=O)SCCNC(=O)CCNC(=O)[C@H](O)C(C)(C)COP(=O)([O-])OP(=O)([O-])OC[C@H]3O[C@@H](N4C=NC5=C4N=CN=C5N)[C@H](O)[C@@H]3OP(=O)([O-])[O-])C(O)=CC=C2C(C)=C1
- AMP (MNXM728294; chebi:456215), C10H12N5O7P, charge -2, SMILES NC1=NC=NC2=C1N=CN2[C@@H]1O[C@H](COP(=O)([O-])[O-])[C@@H](O)[C@H]1O
- 2-hydroxy-7-methoxy-5-methyl-1-naphthoate (MNXM145727; chebi:78282), C13H11O4, charge -1, SMILES COC1=CC2=C(C=CC(O)=C2C(=O)[O-])C(C)=C1
- ATP (MNXM3; chebi:30616), C10H12N5O13P3, charge -4, SMILES NC1=NC=NC2=C1N=CN2[C@@H]1O[C@H](COP(=O)([O-])OP(=O)([O-])OP(=O)([O-])[O-])[C@@H](O)[C@H]1O
- CoA (MNXM727276; chebi:57287), C21H32N7O16P3S, charge -4, SMILES CC(C)(COP(=O)([O-])OP(=O)([O-])OC[C@H]1O[C@@H](N2C=NC3=C2N=CN=C3N)[C@H](O)[C@@H]1OP(=O)([O-])[O-])[C@@H](O)C(=O)NCCC(=O)NCCS

The same reaction in each source database:
- KEGG: ATP + 2-Hydroxy-7-methoxy-5-methyl-1-naphthoate + CoA <=> AMP + Diphosphate + 2-Hydroxy-7-methoxy-5-methyl-1-naphthoyl-CoA
- MetaCyc: ATP + 2-hydroxy-7-methoxy-5-methyl-1-naphthoate + coenzyme A => AMP + diphosphate + 2-hydroxy-7-methoxy-5-methyl-1-naphthoyl-CoA
- Rhea: 2-hydroxy-7-methoxy-5-methyl-1-naphthoate + ATP + CoA = 2-hydroxy-7-methoxy-5-methyl-1-naphthoyl-CoA + AMP + diphosphate
- ModelSEED: ATP + CoA + 2-hydroxy-7-methoxy-5-methyl-1-naphthoate = PPi + AMP + H+ + 2-hydroxy-7-methoxy-5-methyl-1-naphthoyl-CoA

Names: 2-hydroxy-7-methoxy-5-methyl-1-naphthoate:CoA ligase; 2-hydroxy-7-methoxy-5-methyl-1-naphthoate--CoA ligase
EC numbers: 6.2.1.43 (2-hydroxy-7-methoxy-5-methyl-1-naphthoate--CoA ligase)
Source identifiers: KEGG R10771, MetaCyc RXN-15307, Rhea 41644, ModelSEED rxn46977
MetaNetX MNXR114087
